D-lactate dehydrogenase (quinone)
EC 1.1.5.12
Class: Oxidoreductases > Acting on the CH-OH group of donors > With a quinone or similar compound as acceptor
Systematic name: (R)-lactate:quinone 2-oxidoreductase
Also called: dld (gene name)

## Reaction
(R)-lactate + a quinone = pyruvate + a quinol

## Reactions in KEGG
(R)-Lactate + Quinone <=> Pyruvate + Hydroquinone (R11591)

## Substrates
(R)-lactate; quinone

## Products
pyruvate; quinol

## Pathways
Pyruvate metabolism (map00620)
Metabolic pathways (map01100)

## Comment
The enzyme is an FAD-dependent peripheral membrane dehydrogenase that participates in respiration. Electrons derived from D-lactate oxidation are transferred to the membrane soluble quinone pool.

## Orthologs
D-lactate dehydrogenase (quinone) (dld, K03777): E. coli dld

## History
EC 1.1.5.12 created 2017

## References
Kohn LD and Kaback HR. Mechanisms of active transport in isolated bacterial membrane vesicles. XV. Purification and properties of the membrane-bound D-lactate dehydrogenase from Escherichia coli. J Biol Chem 248:7012-7 (1973) PMID:4582730
Futai M. Membrane D-lactate dehydrogenase from Escherichia coli. Purification and properties. Biochemistry 12:2468-74 (1973) PMID:4575624
Matsushita K and Kaback HR. D-lactate oxidation and generation of the proton electrochemical gradient in membrane vesicles from Escherichia coli GR19N and in proteoliposomes reconstituted with purified D-lactate dehydrogenase and cytochrome o oxidase. Biochemistry 25:2321-7 (1986) PMID:3013300
Peersen OB et al. Site-specific incorporation of 5-fluorotryptophan as a probe of the structure and function of the membrane-bound D-lactate dehydrogenase of Escherichia coli: a 19F nuclear magnetic resonance study. Biochemistry 29:3256-62 (1990) PMID:2185834
Dym O et al. The crystal structure of D-lactate dehydrogenase, a peripheral membrane respiratory enzyme. Proc Natl Acad Sci U S A 97:9413-8 (2000) PMID:10944213
